Lpp maturation pathway and how it is interrupted at different steps
A novel membrane stress response that blocks chromosomal replication by targeting the DnaA initiator via the ClpP protease. Alabi Gbolahan, et al. J Bacteriol. 2025 Jul;207(7). PMC12288453, F1

Schematic representation of the Lpp maturation pathway and how it is interrupted at different steps. Lpp is synthesized as pLpp, interacts with PG, and gets modified by Lgt to DGLpp. DGLpp is processed by LspA and others, and mature Lpp is incorporated into the outer membrane. The maturation is interrupted (indicated in red) either by mutating Lgt, depleting PG, inactivating LspA by Globomycin, or expressing a processing-defective lpp(C21G) mutant. The interrupted products accumulate in the inner membrane, causing membrane stress
